oviductin
KEGG ortholog K20111
Symbol: OVCH2
EC: 3.4.21.120

Functional classification
  KEGG Orthology (KO) > Brite Hierarchies > Protein families: metabolism > Peptidases and inhibitors
  Enzymes > 3. Hydrolases > 3.4  Acting on peptide bonds (peptidases) > 3.4.21  Serine endopeptidases > 3.4.21.120  oviductin
  Peptidases and inhibitors > Serine peptidases > Family S1: chymotrypsin family

References
  Lindsay LL et al. Oviductin, the Xenopus laevis oviductal protease that processes egg envelope glycoprotein gp43, increases sperm binding to envelopes, and is translated as part of an unusual mosaic protein composed of two protease and several CUB domains. Biol Reprod 60:989-95 (1999) doi:10.1095/biolreprod60.4.989
